PRMT5: pathway-derived functional interactions
Reactome functional interaction network. Organism: Homo sapiens.

- PRMT5 acts on [activation, same complex, shared input] COPRS, TP53.
- PRMT5 acts on [activation, same complex] CCND1, CDK4.
- PRMT5 acts on [catalysis] DDX20, GEMIN2, GEMIN4, GEMIN5, GEMIN6, GEMIN7, GEMIN8, SMN1, SNRPB, SNRPD1, SNRPD2, SNRPD3, SNRPE, SNRPF, SNRPG.
- PRMT5 inhibits (-) [inhibition, same complex, same reaction, shared input] WDR77.
- PRMT5 is acted on by [activation] E2F1, E2F2, E2F3, TFDP1.
- PRMT5 is acted on by [catalysis] JAK2.
- PRMT5 is acted on by [expression control, same complex, shared input] EP300.
- PRMT5 is acted on by [expression control] CEBPB, CTCF, FOSL2, GTF2B, HSF1, JUND, MYC, NR3C1, PPARGC1A, SIN3A, SP1, SREBF1, SREBF2, TAF1.
- PRMT5 is functionally linked, without direction, to [same complex, same reaction, shared input] SMARCA2, SMARCA4, SMARCB1, SMARCC1, SMARCC2.
- PRMT5 is functionally linked, without direction, to [same complex, shared input] JMY, TTC5.
- PRMT5 is functionally linked, without direction, to [same complex] CLNS1A.
- PRMT5 is functionally linked, without direction, to [same reaction, shared input] HDAC1, RBBP4.
- PRMT5 is functionally linked, without direction, to [same reaction] RB1.
- PRMT5 is functionally linked, without direction, to [shared input] CHD3, CHD4, GATAD2A, GATAD2B, HDAC2, MBD2, MTA2, RBBP7.